# hsa-miR-196b-5p
Organism: Homo sapiens
Identifier: MIMAT0001080

Regulation collected from pathway and interaction resources:
- ETS2 (Protein C-ets-2) represses transcription of hsa-miR-196b-5p [TransmiR; PMID 22298639]
- GATA1 (Erythroid transcription factor) induces transcription of hsa-miR-196b-5p [TransmiR; PMID 24608802]
- GFI1 (Zinc finger protein Gfi-1) represses transcription of hsa-miR-196b-5p [TransmiR; PMID 24334453]
- HOXA9 (Homeobox protein Hox-A9) induces transcription of hsa-miR-196b-5p [TransmiR; PMID 24334453]
- MEIS1 (Homeobox protein Meis1) induces transcription of hsa-miR-196b-5p [TransmiR; PMID 24334453]
- NFE2 (Transcription factor NF-E2 45 kDa subunit) induces transcription of hsa-miR-196b-5p [TransmiR; PMID 24608802]
- PBX1 (Pre-B-cell leukemia transcription factor 1) induces transcription of hsa-miR-196b-5p [TransmiR; PMID 24334453]